Relations of Homo sapiens CD1B in Comparative Toxicogenomics Database, through Pathway Commons

CD1B is affected by S-(1,2-dichlorovinyl)-L-cysteine [PMID 35811015]; benzene [PMID 14673790]; lipopolysaccharide [PMID 35811015]; methotrexate [PMID 17400583]; nickel atom [PMID 25583101].